PRKACA (protein kinase, cAMP-dependent, catalytic, alpha)
Signalling relations curated in SPIKE. Organism: Homo sapiens.

Member of: PKA catalytic subunit [cytosol] (family)
Downstream: PRKACA inhibits (-) MAP1LC3B by phosphorylation. PKA isoform unknown [Cherra 2010, PMID 20713600]
Downstream: PRKACA inhibits (-) the Autophagosome-LC3-PE interaction by phosphorylation, acting on Autophagosome. PKA isoform unknown [Cherra 2010, PMID 20713600]
Downstream: PRKACA activates (+) H3 by phosphorylation, acting on H3C7 [DeManno 1999, PMID 9892015]
Downstream: PRKACA activates (+) RELA by phosphorylation [Zhong 1997, PMID 9150141]
Downstream: PRKACA inhibits (-) BAD by phosphorylation [Harada 1999, PMID 10230394]
Interacts with: PROKR1 [PMID 15655353]; SIK3 (Y2H) [PMID 20936779]; HNF4A [PMID 9234678]; YWHAZ [PMID 16376338]; CLTC (Y2H) [PMID 20936779]; PRKAR1A (Y2H) [PMID 17145710, 17353931]; AKIP1 (Y2H) [PMID 15630084, 17145710]; PKIG (Y2H) [PMID 17145710, 17353931]; RANBP9 (Y2H) [PMID 20936779]; RELA [PMID 9150141]; GRIA4 [PMID 10366608]; GRIA1 [PMID 8663994]